ASC1-4F2 heteromeric amino acid transporter complex
Organism: Homo sapiens
Complex Portal accession: CPX-8189
Also called: 4F2hc-ASC-1 complex; ASC-1-CD98 complex; SLC3A2-SLC7A10 complex

Amino acid transporter which catalyses the transmembrane electroneutral antiport of small neutral L- and D-amino acids across the plasma membrane in a sodium-independent manner. Important for the transport of D-amino acids involved in neural signalling and adipocyte differentiation.

Properties: Heteromeric amino acid transporters comprise a heavy subunit (SLC3 family) and a light subunit, (SLC7 family) linked by a disulfide bridge. Heavy subunits are ancillary proteins required for trafficking the holotransporter to the plasma membrane, whereas the light subunits transport amino acids and confer substrate specificity to the heterodimer. Membrane transporters must undergo at least four different structural conformations for transport to occur: the outward open extracellular side, allowing the substrate to bind to the transporter; a closed conformation still facing the extracellular side (outward occluded); a closed conformation facing towards the intracellular side (inward occluded); and, finally, a conformation open towards the intracellular side (inward open) allowing the substrate to be released into the cytosol.

Gene Ontology: transmembrane transporter complex (GO:1902495); neutral L-amino acid transmembrane transporter activity (GO:0015175); amino acid import across plasma membrane (GO:0089718)

Components:
- SLC3A2 (Amino acid transporter heavy chain SLC3A2, UniProt P08195-1)
- SLC7A10 (Asc-type amino acid transporter 1, UniProt Q9NS82)

Rhea reactions: RHEA:29455, RHEA:74019, RHEA:74023, RHEA:74027, RHEA:74031, RHEA:74063, RHEA:74035, RHEA:74039, RHEA:74047, RHEA:74043, RHEA:74059, RHEA:74055, RHEA:74051, RHEA:74299
Evidence: biological system reconstruction evidence based on paralogy evidence used in manual assertion (ECO:0005546)
References: PMID 10863037, PMID 36830670, PMID 10734121